Pathway: UDP-N-acetyl-alpha-D-glucosamine biosynthesis
Organism: Hahella chejuensis (strain KCTC 2396)

Class: Nucleotide-sugar biosynthesis

Sub-pathway: N-acetyl-alpha-D-glucosamine 1-phosphate from alpha-D-glucosamine 6-phosphate (route II)
Step 2 of 2: Bifunctional protein GlmU, gene glmU (HCH_07069), UniProt Q2S6P3, EC 2.7.7.23, 2.3.1.157
  alpha-D-glucosamine 1-phosphate + acetyl-CoA = N-acetyl-alpha-D-glucosamine 1-phosphate + CoA + H(+) [RHEA:13725]
  N-acetyl-alpha-D-glucosamine 1-phosphate + UTP + H(+) = UDP-N-acetyl-alpha-D-glucosamine + diphosphate [RHEA:13509]
  Cofactors: Mg(2+)
  Location: Cytoplasm
  Evidence for the pathway: by sequence model

Sub-pathway: UDP-N-acetyl-alpha-D-glucosamine from N-acetyl-alpha-D-glucosamine 1-phosphate
Step 1 of 1: Bifunctional protein GlmU, gene glmU (HCH_07069), UniProt Q2S6P3, EC 2.7.7.23, 2.3.1.157
  alpha-D-glucosamine 1-phosphate + acetyl-CoA = N-acetyl-alpha-D-glucosamine 1-phosphate + CoA + H(+) [RHEA:13725]
  N-acetyl-alpha-D-glucosamine 1-phosphate + UTP + H(+) = UDP-N-acetyl-alpha-D-glucosamine + diphosphate [RHEA:13509]
  Cofactors: Mg(2+)
  Location: Cytoplasm
  Function: Catalyzes the last two sequential reactions in the de novo biosynthetic pathway for UDP-N-acetylglucosamine (UDP-GlcNAc). The C-terminal domain catalyzes the transfer of acetyl group from acetyl coenzyme A to glucosamine-1-phosphate (GlcN-1-P) to produce N-acetylglucosamine-1-phosphate (GlcNAc-1-P), which is converted into UDP-GlcNAc by the transfer of uridine 5-monophosphate (from uridine 5-triphosphate), a reaction catalyzed by the N-terminal domain.
  Evidence for the pathway: by sequence model
